Organism: Homo sapiens

Receptors in cell-cell communication lists:
- ABCA1 (Phospholipid-transporting ATPase ABCA1): listed by MEBOCOST; metabolite transporter; PMID 16611739
- ESR1 (Estrogen receptor): listed by MEBOCOST; metabolite nuclear receptor; PMID 21304949
- LPAR3 (Lysophosphatidic acid receptor 3): listed by MEBOCOST; metabolite receptor
- LPAR4 (Lysophosphatidic acid receptor 4): listed by MEBOCOST; metabolite receptor
- NR1H3 (Oxysterols receptor LXR-alpha): listed by MEBOCOST; metabolite nuclear receptor; PMID 20615454

Ligand: 25-Hydroxycholesterol